Variant: IL10 mutation
KEGG variant 3586v1, Homo sapiens
Type: Loss of function
Gene: IL10  interleukin 10

Variations:
- promoter mutations; OmimVar: 124092

Networks:
- Efferocytosis (nt06535)

Diseases:
- Graft-versus-host disease (H00084)
- Rheumatoid arthritis (H00630)

References:
- Lin MT et al. Relation of an interleukin-10 promoter polymorphism to graft-versus-host disease and survival after hematopoietic-cell transplantation. N Engl J Med 349:2201-10 (2003) PMID:14657427
- Lard LR et al. Association of the -2849 interleukin-10 promoter polymorphism with autoantibody production and joint destruction in rheumatoid arthritis. Arthritis Rheum 48:1841-8 (2003) PMID:12847677
